Organism: Homo sapiens
Category: Drug Action

Proteins
Solute carrier organic anion transporter family member 1B1 (SLCO1B1, Q9Y6L6)

Compounds and other labels in the diagram
Inhibition; Liver; Magnesium; Protein; Ribosome; Zinc (II) ion

Description
Simeprevir is a direct-acting antiviral agent that inhibits HCV NS3/4A protease to treat chronic hepatitis C virus (HCV) infection in adults with HCV genotype 1 or 4. Hepatitis C virus lipoviroparticles enter target hepatocytes via receptor-mediated endocytosis. The lipoviroparticles attach to LDL-R and SR-B1, and then the virus binds to CD81 and subsequently claudin-1 and occludin, which mediate the late steps of viral entry. The virus is internalized by clathrin-dependent endocytosis. RNA is released from the mature Hepatitis C virion and translated at the rough endoplasmic reticulum into a single Genome polyprotein. Simeprevir accumulates in the liver after uptake into hepatocytes via solute carrier organic anion transporter family member 1B1. Simeprevir inhibits NS3/4A protease, which is an enzyme that cleaves the heptatitis C virus polyprotein downstream of the NS3 proteolytic site, which generates nonstructural proteins NS3, NS4A, NS4B, NS5A, and NS5B. These proteins are required in viral RNA replication, therefore because of the inhibition of their formation, RNA replication cannot occur. Because RNA replication does not occur, the mature virion is unable to form. At higher concentration above their antiviral half-maximal effective concentration (EC50), simeprevir and other NS3/4A inhibitors also restore interferon (IFN)-signaling pathways that are thought to be disrupted by NS3/4A protease and recover innate immune processes. NS3/4A protease cleaves two essential adaptor proteins that initiate signaling leading to activation of IFN regulatory factor 3 and IFN-α/β synthesis, which are mitochondrial antiviral-signaling proteins.

References
PMID 21497514, PMID 26694454, PMID 18678486, PMID 24920913, PMID 25206310

Pathway: Simeprevir Action Pathway (PW127522)